Pathway figure: Possible mechanism(s) of suppression of alcoholic hepatosteatosis by physcion
Paper: Physcion Protects Against Ethanol-Induced Liver Injury by Reprogramming of Circadian Clock. Youli Yao, et al. Front Pharmacol. 2020;11:573074. PMC7768821, F9
Possible Homo sapiens genes, matched automatically to the figure's text: NLRP3, PPARA, IL1B, BMAL1, CLOCK

Caption: Possible mechanism(s) of suppression of alcoholic hepatosteatosis by physcion. Activation of AMPK-PPARα signaling and inhibition of P2X7R-IL-lβ inflammasome by physcion might be mediated by circadian clock pathway.
